Protein: C2CD5 (C2 calcium dependent domain containing 5)
Species: Homo sapiens
Database: PhosphoSitePlus regulatory sites
Protein type: Vesicle
UniProt: Q86YS7

Modified sites with a known effect (1):
- S197 phosphorylation: EARQRLIsLMSGELQ | function: molecular association, regulation; intracellular localization | process: exocytosis, induced; signaling pathway regulation | protein binding: GLUT4 (induced) | note: GLUT4 translocation induced and regulates Akt2 signaling pathway | PMID 21907143
